Pathway: L-lysine degradation via saccharopine pathway
Organism: Bartonella vinsonii subsp. berkhoffii

Class: Amino-acid degradation

Sub-pathway: glutaryl-CoA from L-lysine
Step 6 of 6: Dihydrolipoyllysine-residue succinyltransferase component of 2-oxoglutarate dehydrogenase complex, gene sucB, UniProt Q8GCY1, EC 2.3.1.61
  N(6)-[(R)-dihydrolipoyl]-L-lysyl-[protein] + succinyl-CoA = N(6)-[(R)-S(8)-succinyldihydrolipoyl]-L-lysyl-[protein] + CoA [RHEA:15213]
  Cofactors: (R)-lipoate
  Function: E2 component of the 2-oxoglutarate dehydrogenase (OGDH) complex which catalyzes the second step in the conversion of 2-oxoglutarate to succinyl-CoA and CO(2).
